A KEGG ortholog group

## Functional classification
  KEGG Orthology (KO) > Brite Hierarchies > Protein families: metabolism > Peptidases and inhibitors
  KEGG Orthology (KO) > Brite Hierarchies > Protein families: genetic information processing > Ubiquitin system
  Peptidases and inhibitors > Cysteine peptidases > Family C98
  Ubiquitin system > Deubiquitinating enzyme (DUB) > UBL-specific proteases (ULPs)

This ortholog is SUMO-specific isopeptidase USPL1.
KEGG ortholog K23008
Symbol: USPL1
EC: 3.4.22.-

## Genes in model organisms
  Homo sapiens (human): USPL1
  Mus musculus (house mouse): Uspl1
  Rattus norvegicus (rat): Uspl1
  Danio rerio (zebrafish): uspl1

## Cross-references
  GO: 0070140

## References
  Schulz S et al. Ubiquitin-specific protease-like 1 (USPL1) is a SUMO isopeptidase with essential, non-catalytic functions. EMBO Rep 13:930-8 (2012) PMID:22878415
